Drug: Tenofovir disoproxil fumarate (JAN/USAN)
KEGG drug D01982
Also called: Viread (TN)

Properties
* Formula: C19H30N5O10P. C4H4O4
* Exact mass: 635.1840
* Mol weight: 635.51

Efficacy
* Antiviral, Reverse transcriptase inhibitor

Diseases
* HIV-1 infection
* Chronic Hepatitis B

Targets
* HBV reverse transcriptase
* HIV-1 reverse transcriptase

Pathways of the targets
* Viral genome structure (ko03230)
* Viral replication (ko03240)
* Viral life cycle - HIV-1 (ko03250)
* Hepatitis B (ko05161)

Class
* Antiviral
* DG01890  Nucleoside reverse transcriptase inhibitor (NRTI)
* DG03107  Anti-HIV agent
* DG01656  HIV reverse transcriptase inhibitor

Classification
* Anatomical Therapeutic Chemical (ATC) classification > J ANTIINFECTIVES FOR SYSTEMIC USE > J05 ANTIVIRALS FOR SYSTEMIC USE > J05A DIRECT ACTING ANTIVIRALS > J05AF Nucleoside and nucleotide reverse transcriptase inhibitors > J05AF07 Tenofovir disoproxil
* USP drug classification > Antivirals > Anti-hepatitis B (HBV) Agents > Tenofovir
* USP drug classification > Antivirals > Anti-HIV Agents, Nucleoside and Nucleotide Reverse Transcriptase Inhibitors (NRTI) > Tenofovir
* Therapeutic category of drugs in Japan > 6  Agents against pathologic organisms and parasites > 62  Chemotherapeutics > 625  Antivirals > 6250  Antivirals
* Drug groups > Antiviral > DG01890  Nucleoside reverse transcriptase inhibitor (NRTI) > DG01223  Tenofovir
* Drug groups > Antiviral > DG03107  Anti-HIV agent > DG01656  HIV reverse transcriptase inhibitor > DG01223  Tenofovir
* Drug classes > Antiviral > DG03107  Anti-HIV agent
* Antimicrobials > Antivirals > Genome replication inhibitor > HBV reverse transcriptase inhibitor
* Antimicrobials abbreviations > Antivirals > Genome replication inhibitor > HBV reverse transcriptase inhibitor
* New drug approvals in the USA [br08319.html] > New molecular entities and new therapeutic biological products
* New drug approvals in Europe [br08329.html] > European public assessment reports (EPAR) authorised medicine
* New drug approvals in Japan [br08318.html] > Drugs with new active ingredients
* New drug approvals in the USA, Europe and Japan [br08328.html] > Approval dates by FDA, EMA and PMDA
* Prodrugs [br08324.html]

Comment
* Active form of prodrug: Tenofovir
* Therapeutic category: 6250
* ATC code: J05AF07
* Chemical structure group: DG01223
* Product (DG01223): D01982<JP/US> D10605<JP/US>
* Product (mixture): D02297<JP/US> D10571<US> D10756<US> D10851<US> D11392<US> D11395<US> D11396<US>

Cross-references
* CAS: 202138-50-9
* PubChem: 7849044
* LigandBox: D01982
* NIKKAJI: J1.996.151F
